Organism: Homo sapiens
Source: DisGeNet, disease

Members (3):
1. MLH1, MSH2, MSH6

Category: Torre-Muir syndrome